hsa-miR-1537-3p
Homo sapiens, DIANA-TarBase

Experimentally supported targets (9):
- SRSF10 (serine and arginine rich splicing factor 10)
- SIPA1L3 (signal induced proliferation associated 1 like 3)
- TRIM41 (tripartite motif containing 41)
- CSRP1 (cysteine and glycine rich protein 1)
- TBC1D9 (TBC1 domain family member 9)
- LASP1 (LIM and SH3 protein 1)
- ATXN1 (ataxin 1)
- TNPO3 (transportin 3)
- G3BP1 (G3BP stress granule assembly factor 1)
